Calicheamicin biosynthetic gene cluster (DoBISCUIT) (part 2 of 4)

Organism: Micromonospora echinospora; strain NRRL 15839

- calU10 (Calm_00250, AF497482 28304-27102, -): hypothetical protein. 5.4 hypothetical protein
  PMID 12183629: The calicheamicin gene cluster and its iterative type I enediyne PKS. (Science. , 2002) Curator's comment: calicheamicin生合成遺伝子クラスターの報告 このORFは、Fig2の生合成clusterにて、unknown function(U1 to U22)と示されているのみ。本文中では特にふれていない。
- calR5 (Calm_00260, AF497482 30072-28696, -): hypothetical protein. 5.4 hypothetical protein
  PMID 12183629: The calicheamicin gene cluster and its iterative type I enediyne PKS. (Science. , 2002) Curator's comment: calicheamicin生合成遺伝子クラスターの報告 このORFは、Fig2の生合成clusterにて、putative regulatory elements(R1 to R9)と示されているのみ。本文中では特にふれていない。
- calR6 (Calm_00270, AF497482 31592-30069, -): hypothetical protein. 5.4 hypothetical protein
  PMID 12183629: The calicheamicin gene cluster and its iterative type I enediyne PKS. (Science. , 2002) Curator's comment: calicheamicin生合成遺伝子クラスターの報告 このORFは、Fig2の生合成clusterにて、putative regulatory elements(R1 to R9)と示されているのみ。本文中では特にふれていない。
- calE4 (Calm_00280, AF497482 32797-31589, -): putative aminotransferase. 5.1 general function
  PMID 12183629: The calicheamicin gene cluster and its iterative type I enediyne PKS. (Science. , 2002) Curator's comment: calicheamicin生合成遺伝子クラスターの報告 polyketide construction or modificationに関与するORFとしている。機能解析はされていない。 Related Reference ACC P77444 PmId PMID 10739946: Kinetic and mutational studies of three NifS homologs from Escherichia coli: mechanistic difference between L-cysteine desulfurase and L-selenocysteine lyase reactions. (J Biochem. , 2000) PMID 12941942: The SufE protein and the SufBCD complex enhance SufS cysteine desulfurase activity as part of a sulfur transfer pathway for Fe-S cluster assembly in Escherichia coli. (J Biol Chem. , 2003) Curator's comment: Escherichia coli (strain K12)_sufS Cysteine desulfurase EC2.8.1.7 [41%, 1e-86] SufABCDSE operonでSufS-SufE sulfur transfer system を担うタンパク。 [PMID:10739946] L-cysteine desulfurase/L-selenocysteine lyase。Cys=>SH+Ala/Se-Cys=>Se+Ala。活性 Se-Cys>Cys(in vitro)。 active site(364Cys)は基質Cysに対する活性に必須(mutantは基質Se-Cys活性減少するだけ)。これより、基質Cys,Se-Cysそれぞれの反応メカニズムが異なるかもと考察されている。 [PMID:12941942] scaffold protein SufA(P77667)にSを供給(Fe-S clusterになる)。このSufSのみでは活性低いが、SufE(P76194)と結合すると活性上昇(基質Cysに対してのみ)。また、 SufBCD complex(P77522,P77499,P77689)によっても活性上昇。 Family/Domain FD IPR000192 Curator's comment: [IPR000192] Aminotransferase, class V/Cysteine desulfurase (Domain)
- calU11 (Calm_00290, AF497482 33672-32854, -): hypothetical protein. 5.4 hypothetical protein
  PMID 12183629: The calicheamicin gene cluster and its iterative type I enediyne PKS. (Science. , 2002) Curator's comment: calicheamicin生合成遺伝子クラスターの報告 このORFは、Fig2の生合成clusterにて、unknown function(U1 to U22)と示されているのみ。本文中では特にふれていない。
- calE5 (Calm_00300, AF497482 34553-33669, -): putative methyltransferase. 5.1 general function
  PMID 12183629: The calicheamicin gene cluster and its iterative type I enediyne PKS. (Science. , 2002) Curator's comment: calicheamicin生合成遺伝子クラスターの報告 polyketide construction or modificationに関与するORFとしている。機能解析はされていない。 Family/Domain FD IPR013216 Curator's comment: [IPR013216] Methyltransferase type 11 (Domain)
- calS7 (Calm_00310, AF497482 35580-34687, -): glucose-1-phosphate nucleotidyltransferase. aminodideoxypentose; 2.3 modification addition of sugar moiety; EC 2.7.7.-
  PMID 12183629: The calicheamicin gene cluster and its iterative type I enediyne PKS. (Science. , 2002) PMID 18807197: Cloning and characterization of CalS7 from Micromonospora echinospora sp. calichensis as a glucose-1-phosphate nucleotidyltransferase. (Biotechnol Lett. , 2009) Curator's comment: [PMID:12183629] calicheamicin生合成遺伝子クラスターの報告 このORFは、Fig2の生合成clusterにexpected production of four unusual activated nucleotide sugars(S1 to S14)として示されているのみで、本文中特に触れていない。 [PMID:18807197] abstract only CalS7の機能解析論文 大腸菌で発現、精製した。recombinant酵素は有意な thymidylyltransferase activityとuridylyltransferase activityを示したが、cytidyltransferase activityとadenyltransferase activityは無視できる程度であった。
- calU12 (Calm_00320, AF497482 35749-36411, +): hypothetical protein. 5.4 hypothetical protein
  PMID 12183629: The calicheamicin gene cluster and its iterative type I enediyne PKS. (Science. , 2002) Curator's comment: calicheamicin生合成遺伝子クラスターの報告 このORFは、Fig2の生合成clusterにて、unknown function(U1 to U22)と示されているのみ。本文中では特にふれていない。
- calU13 (Calm_00330, AF497482 37111-36452, -): hypothetical protein. 5.4 hypothetical protein
  PMID 12183629: The calicheamicin gene cluster and its iterative type I enediyne PKS. (Science. , 2002) Curator's comment: calicheamicin生合成遺伝子クラスターの報告 このORFは、Fig2の生合成clusterにて、unknown function(U1 to U22)と示されているのみ。本文中では特にふれていない。
- calE6 (Calm_00340, AF497482 38313-37168, -): methionine gamma-lyase. 3.4 other modification; EC 4.4.1.11
  PMID 12183629: The calicheamicin gene cluster and its iterative type I enediyne PKS. (Science. , 2002) PMID 25404066: Identification and characterization of a methionine gamma-lyase in the calicheamicin biosynthetic cluster of Micromonospora echinospora. (Chembiochem. , 2015) Curator's comment: [PMID: 12183629](2002) calicheamicin生合成遺伝子クラスターの報告 polyketide construction or modificationに関与するORFとしている。機能解析はされていない。 --- [PMID: 25404066](2015) CalE6がmethionine gamma-lyase(MGL)活性を持つことを確認している。結晶構造解析から、活性に関与するactive site残基を特定している。 cystathionine gamma-lyases(CGLs) とcystathionine gamma-synthases(CGSs)に高い配列相同性を示すが、これらの活性は持たない。 calicheamicinsの生合成においては組立ブロックとしてmethanethiol(methylthiol)を供給する役割をすると考えられている。 Related Reference ACC A2RM21 PmId Curator's comment: Lactococcus lactis subsp. cremoris (strain MG1363)_metC Cystathionine beta-lyase (SW) cystathionine beta/gamma-lyase (pubmed) [PMID:10618201] MG1363, B78株_metC genesのcloning、過剰発現、mutant作製(MG1363株)について 酵素活性は、cell extractを用いてmercaputideを検出(基質cystathionine分解後の産物、free-thiol+DTNBから成る) したことから、cystathionine beta-lyaseだとしている Met=>methanetiol活性も若干あり。 metC mutantはcystathionine分解減少(無くなりはしなかった)したことから必須ではないとしている。 [PMID:10620674] strain MG1363, abstract only  cystathionine beta/gamma-lyase (EC 4.4.1.8/4.4.1.1) E. coliで発現した酵素にて機能解析を行っている。
- calE7 (Calm_00350, AF497482 38756-38310, -): putative thioesterase. TEBC family enediyne core; 1.4 Other
  PMID 12183629: The calicheamicin gene cluster and its iterative type I enediyne PKS. (Science. , 2002) PMID 18529057: Characterization of a carbonyl-conjugated polyene precursor in 10-membered enediyne biosynthesis. (J Am Chem Soc. , 2008) PMID 19357082: Structure and catalytic mechanism of the thioesterase CalE7 in enediyne biosynthesis. (J Biol Chem. , 2009) PMID 12536216: A genomics-guided approach for discovering and expressing cryptic metabolic pathways. (Nat Biotechnol. , 2003) Curator's comment: [PMID:12183629] calicheamicin生合成遺伝子クラスターの報告 [PMID:18529057] Calicheamicin生合成遺伝子を用いた10員環エンジイン生合成経路の解析 chalicheamicinのlinear carbonyl-conjugated polyeneがcalE8によって作られることを報告。calE7とcalE8を共発現させると、product-bound calE7が発現。CalE8とCalE7を用いて、10員環エンジイン中間体は9員環エンジイン中間体とは構造が異なる事を明らかにした。 [PMID:19357082] calE7の結晶構造解析 CalEのアミノ酸配列は、typeI, II thioesteraseの特徴を示さないが、hotdog fold thioesteraseに相同性を示す。しかし、hotdog fold thioesteraseが保存するbinding pocketの両側にあるGlu/Asp残基をこのORFは保存していない。 calE7とcalE8をcloning、E.coliにて発現・精製し、構造解析している。HPLCの解析からCalE7はchain lengthの決定因子ではないことを示した。 構造解析からCalE7の基質はCalE8のACP domainのphosphopantetheinyl基に共有結合することが示された。 binding pocketに存在する極性アミノ酸を変異させた株の解析から、活性に必須な残基はArg37であることを示した。そして、Tyr29や水素結合した水分子がbeta-ケトカルボン酸中間体の脱炭酸に関与することが推測された。 さらに、CalE7のhomologであるsgcE10をcloning、発現させ、calE8とsgcE10から発現する産物を解析。産物の構造は主にCalE8やSgcEなどのPKSで決定され、CalE8からpolyene部分をreleseする際にSgcE10よりCalE7のほうがより効率的だと推測している。 [PMID:12536216] warhead cassette(UNBL-UNBV-UNBU-PKSE-TEBC)の報告。 warhead cassette(UNBL-UNBV-UNBU-PKSE-TEBC)はactino
- calE8 (Calm_00360, AF497482 44512-38753, -): polyketide synthase. iterative enediyne core; 1.1 PKS
  modules and substrates: A1 acetyl-CoA; malonyl-CoA
  domain order (lower case is inactive): KS - AT - ACP - KR - DH - PPT
  PMID 12183629: The calicheamicin gene cluster and its iterative type I enediyne PKS. (Science. , 2002) PMID 18529057: Characterization of a carbonyl-conjugated polyene precursor in 10-membered enediyne biosynthesis. (J Am Chem Soc. , 2008) PMID 18319060: Evidence for a novel phosphopantetheinyl transferase domain in the polyketide synthase for enediyne biosynthesis. (FEBS Lett. , 2008) PMID 19689130: Production of octaketide polyenes by the calicheamicin polyketide synthase CalE8: implications for the biosynthesis of enediyne core structures. (J Am Chem Soc. , 2009) PMID 21674045: Solution structures of the acyl carrier protein domain from the highly reducing type I iterative polyketide synthase CalE8. (PLoS One. , 2011) PMID 23009853: Rigidifying acyl carrier protein domain in iterative type I PKS CalE8 does not affect its function. (Biophys J. , 2012) PMID 12536216: A genomics-guided approach for discovering and expressing cryptic metabolic pathways. (Nat Biotechnol. , 2003) PMID 23042574: Environmental control of the calicheamicin polyketide synthase leads to detection of a programmed octaketide and a proposal for enediyne biosynthesis. (Angew Chem Int Ed Engl. , 2012) PMID 24041368: Biochemical determination of enzyme-bound metabolites: preferential accumulation of a programmed octaketide on the enediyne polyketide synthase CalE8. (J Am Chem Soc. , 2013) PMID 25019332: Enediyne polyketide synthases stereoselectively reduce the beta-ketoacyl intermediates to beta-D-hydroxy
- calT3 unbU (Calm_00370, AF497482 45474-44509, -): hypothetical protein. enediyne core; 5.3 uncharacterized protein (biosynthesis involved)
  PMID 12183629: The calicheamicin gene cluster and its iterative type I enediyne PKS. (Science. , 2002) PMID 12536216: A genomics-guided approach for discovering and expressing cryptic metabolic pathways. (Nat Biotechnol. , 2003) Curator's comment: [PMID:12183629] calicheamicin生合成遺伝子クラスターの報告 このORFは、Fig2の生合成clusterにてmembrane transport(T1 to T7)と示されているのみ。 本文中特にふれていない。 [PMID:12536216] warhead cassette(UNBL-UNBV-UNBU-PKSE-TEBC)の報告。 awarhead cassette(UNBL-UNBV-UNBU-PKSE-TEBC)はactinomyceteにおいて全てのenediyne生合成遺伝子座で保存されているが、機能は未知のままである。enediyne warheadのformation, stabilization, or transport に関与しているのではないかと推測している。 UNBUは、7 or 8のmembrane-spanning alpha helicesを持つ内在性膜蛋白質だと推定している。 calicheamicinでも並びが保存されている。
- calU14 unbV (Calm_00380, AF497482 47426-45471, -): hypothetical protein. enediyne core; 5.3 uncharacterized protein (biosynthesis involved)
  PMID 12183629: The calicheamicin gene cluster and its iterative type I enediyne PKS. (Science. , 2002) PMID 12536216: A genomics-guided approach for discovering and expressing cryptic metabolic pathways. (Nat Biotechnol. , 2003) Curator's comment: [PMID:12183629] calicheamicin生合成遺伝子クラスターの報告。 このORFはFig2の生合成clusterにて、unknown function(U1 to U22)と示されているのみ。 本文中特にふれていない。 [PMID:12536216] warhead cassette(UNBL-UNBV-UNBU-PKSE-TEBC)の報告。 warhead cassette(UNBL-UNBV-UNBU-PKSE-TEBC)はactinomyceteにおいて全てのenediyne生合成遺伝子座で保存されているが、機能は未知のままである。enediyne warheadのformation, stabilization, or transport に関与しているのではないかと推測している。 UNBVの構造解析は、N末端シグナル配列と共にsecreted proteinを持っていた。 calicheamicinでも並びが保存されている。 Related Reference ACC Q84HJ0 NITE Dynm_00160 PmId PMID 18328078: The biosynthetic genes encoding for the production of the dynemicin enediyne core in Micromonospora chersina ATCC53710. (FEMS Microbiol Lett. , 2008) Curator's comment: Micromonospora chersina_dynU14 DynU14 dynemicin生合成遺伝子 dynU14欠損株を作製し、培養液中の産物をHPLCにて検出。dynU14欠損株はdynemicin Aが検出出来なかったことから、dynU14はdynemicin Aに必須であるとしている。 dynU15, dynU14, dynT3, dynE8, dynE7は、minimal enediyne cassetteとして知られている遺伝子。dynU15, dynU14, dynT3はconserved unknown proteins。
- calU15 unbL (Calm_00390, AF497482 48416-47448, -): hypothetical protein. enediyne core; 5.3 uncharacterized protein (biosynthesis involved)
  PMID 12183629: The calicheamicin gene cluster and its iterative type I enediyne PKS. (Science. , 2002) PMID 12536216: A genomics-guided approach for discovering and expressing cryptic metabolic pathways. (Nat Biotechnol. , 2003) PMID 18529057: Characterization of a carbonyl-conjugated polyene precursor in 10-membered enediyne biosynthesis. (J Am Chem Soc. , 2008) Curator's comment: [PMID:12183629] calicheamicin生合成遺伝子クラスターの報告 このORFはFig2の生合成clusterにて、unknown function(U1 to U22)と示されているのみ。 本文中特にふれていない。 [PMID:12536216] warhead cassette(UNBL-UNBV-UNBU-PKSE-TEBC)の報告。 warhead cassette(UNBL-UNBV-UNBU-PKSE-TEBC)はactinomyceteにおいて全てのenediyne生合成遺伝子座で保存されているが、機能は未知のままである。enediyne warheadのformation, stabilization, or transport に関与しているのではないかと推測している。calicheamicinでも並びが保存されている。 [PMID:18529057] 10員環エンジイン生合成経路の解明。 Calicheamicin生合成遺伝子CalE8 と CalE7を用いて、10員環エンジイン中間体のlinear carbonyl-conjugated polyeneは、9員環エンジイン中間体のlinear carbonyl-conjugated polyeneとは構造が異なる事を明らかにした。 この論文中で、中間体合成後chalicheamicinの10員環エンジインcoreが完成するまでにoxidization, cyclizationが必要だとしている。この生合成メカニズムを説明するために、CalU15によってエンコードされるputative acetylenaseを発現させている。CalE8+TE+putative acetylenaseの共発現は新規産物を産生しなかったことから、putative acetylenaseは10員環エンジン中間体の合成に影響を及ぼさないことを明らかにした。 calU15がputative acetylenaseをエンコードしていると述べている。 Related Reference ACC Q84HJ1 NITE Dynm_00150 PmId PMID 18328078: The biosynthetic genes encoding for the production of the dynemicin enediyne core in Micromonospora chersina ATCC53710. (FEMS Microbiol Lett. , 2008) Curator's comment: Micromonosp
- calR7 (Calm_00400, AF497482 48717-49559, +): putative AraC family transcriptional regulator. 4.1 transcriptional regulator
  PMID 12183629: The calicheamicin gene cluster and its iterative type I enediyne PKS. (Science. , 2002) Curator's comment: calicheamicin生合成遺伝子クラスターの報告 このORFは、Fig2の生合成clusterにてputative regulatory elements(R1-R9)と示されているのみ。 本文中、特にふれていない。 Related Reference ACC Q8GME4 NITE C1027_00490 PmId PMID 19159491: Role of sgcR3 in positive regulation of enediyne antibiotic C-1027 production of Streptomyces globisporus C-1027. (BMC Microbiol. , 2009) PMID 20551990: Manipulation of pathway regulation in Streptomyces globisporus for overproduction of the enediyne antitumor antibiotic C-1027. (J Antibiot (Tokyo). , 2010) Curator's comment: Streptomyces globisporus Putative regulatory protein [PMID:19159491] C-1027の生合成遺伝子SgcR2。 制御遺伝子として同定されたSgcR1,R2,R3のSgcR3に関しての機能解析論文。 sgcR3過剰発現株はC-1027の産生能が上がり、sgcR3欠損株はC-1027が産生されなかった。 また、sgcR3欠損株の転写解析ではsgcA1やsgcC4のような生合成構造遺伝子だけでなく、制御遺伝子sgcR1,sgcR2の転写量も減少した。cross-complementation studyにて、sgcR3がsgcR1R2のプロモーター領域に直接結合することでsgcR1とsgcR2の転写を活性化した。 [PMID:20551990] SgcR1,SgcR2の機能解析論文。 sgcR1,sgcR2,sgcR3の過剰発現株を各作製し、これらの株におけるC-1027とheptaene産生の変化および生物活性を見ている。 C-1027の生産にpositive activatorとして機能していることが示された。 Family/Domain FD IPR018060 Curator's comment: [IPR018060] DNA binding HTH domain, AraC-type (Domain)
- calS8 (Calm_00410, AF497482 49636-50997, +): NDP-alpha-D-glucose dehydrogenase. aminodideoxypentose; 2.3 modification addition of sugar moiety; EC 1.1.1.-
  PMID 12183629: The calicheamicin gene cluster and its iterative type I enediyne PKS. (Science. , 2002) PMID 12404643: On the origin of deoxypentoses: evidence to support a glucose progenitor in the biosynthesis of calicheamicin. (Chembiochem. , 2002) PMID 19058170: Natural-product sugar biosynthesis and enzymatic glycodiversification. (Angew Chem Int Ed Engl. , 2008) PMID 26240141: Structural Characterization of CalS8, a TDP-alpha-D-Glucose Dehydrogenase Involved in Calicheamicin Aminodideoxypentose Biosynthesis. (J Biol Chem. , 2015) Curator's comment: [PMID:12183629] calicheamicin生合成遺伝子クラスターの報告 このORFは、Fig2の生合成clusterにて、expected production of four unusual activated nucleotide sugars (S1 to S14)と示されているのみ。本文中、特にふれていない。 --- [PMID:12404643] CalS8の機能解析報告。 calS8を大腸菌にて過剰発現させ、精製し機能解析を行っている。 精製酵素のkineticsは他のUDP-alpha-D-glucose dehydrogenase(UDPGlcDH)と一致する一方で、基質としてUDP-alpha-D-glucose と dTDP-alpha-D-glucoseを効率的に利用できることを示した。二次代謝に関与するUDPGlcDHsの中では初めての報告。CalS8はNAD+ dependent。 UDPGlcDHではArgが基質特異性を決定する残基であり、GDPManDHはlysineが保存されているのが特徴。CalS8は、Argに対応するアミノ酸残基がLys340であった。しかし、GDPManDH activityは示さなかった。 --- [PMID:19058170] 天然糖の生合成に関する総論 この論文中で、UDP-alpha-D-glucoseから進む2 step(calS8, calS9)はdTDP-sugar pathwayでは前例のない経路であり、その後の4 step(calS14, calS12, calS13, calS10)はdTDP-sugar pathwayでは共通して保存されている経路であるがUDP-sugar生合成にとってはuniqueであると記述している。 --- [PMID: 26240141] CalS8の活性測定と構造解明。 CalS8はUDP-GlcよりもdTDP-Glcを15倍以上好む。 aminopentosyltransferase CalG4での報告と併せてcalicheamicin aminopentose経路がdTDP-sugar-dependentな過程であるという支持
- calS9 (Calm_00420, AF497482 51004-51993, +): UDP-glucuronic acid decarboxylase. aminodideoxypentose; 2.3 modification addition of sugar moiety
  PMID 12183629: The calicheamicin gene cluster and its iterative type I enediyne PKS. (Science. , 2002) PMID 19290519: Characterization of CalS9 in the biosynthesis of UDP-xylose and the production of xylosyl-attached hybrid compound. (Appl Microbiol Biotechnol. , 2009) PMID 19058170: Natural-product sugar biosynthesis and enzymatic glycodiversification. (Angew Chem Int Ed Engl. , 2008) PMID 26289554: Characterization of Early Enzymes Involved in TDP-Aminodideoxypentose Biosynthesis en Route to Indolocarbazole AT2433. (Chembiochem. , 2015) Curator's comment: [PMID:12183629] calicheamicin生合成遺伝子クラスターの報告 このORFは、Fig2の生合成clusterにて、expected production of four unusual activated nucleotide sugars (S1 to S14)と示されているのみ。本文中では特にふれていない。 --- [PMID:19290519] CalS9の機能解析論文。 CalS9の特徴付けを3つの方法で調査。 ・NAD+ cofactor存在下でUDP-GlcAを基質として使用し得られた産物のHPLC解析から、UDP-GlcA → UDP-xyloseの経路を確認。 ・UDP-Glc, CalS8, NAD+, CalS9を使用し得られた反応産物のHPLC,ESI-MS解析から、UDP-Glc → UDP-GlcA → UDP-xyloseの反応を確認。 ・thymidyl kinase, acetyl kinase, CalS7, CalS8, CalS9を使用したone-pot assayから得られた産物のHPLC解析から、UMPをスターター基質としてUDP-Glc and UDP-GlcAを経由してUDP-xyloseを形成する経路 (UMP → UDP-Glc, UDP → Glc → UDP-GlcA, UDP-GlcA → UDP-xylose) を確認。 いずれのassayもCalS9がUDP-GlcA decarboxylaseであることを証明した。 --- [PMID:19058170] 天然糖の生合成に関する総論 この論文中で、UDP-alpha-D-glucoseから進む2 step (calS8, calS9) はdTDP-sugar pathwayでは前例のない経路であり、その後の4 step (calS14, calS12, calS13, calS10) はdTDP-sugar pathwayでは共通して保存されている経路であるが、UDP-sugar生合成にとってはuniqueであると記述している。 --- [PMID: 26289554] CalS9は主な産物として、これまで